Itgb2 (integrin beta 2)
Mus musculus, PhosphoSitePlus regulatory sites

Protein type: Cell adhesion; Cell surface; Membrane protein, integral; Motility/polarity/chemotaxis; Receptor, misc.
UniProt: P11835

Modified sites with a known effect (3):
- T760 phosphorylation: NPLFKSAtTTVMNPK | domain Integrin_b_cyt | process: cell motility, induced; cell adhesion, induced | note: T-cell homing to lymphocytes | PMID 23823319
- T761 phosphorylation: PLFKSATtTVMNPKF | domain Integrin_b_cyt | process: cell motility, induced; cell adhesion, induced | note: T-cell homing to lymphocytes | PMID 23823319
- T762 phosphorylation: LFKSATTtVMNPKFA | domain Integrin_b_cyt | process: cell motility, induced; cell adhesion, induced | note: T-cell homing to lymphocytes | PMID 23823319
